References for The Combinatorially-designed, Pore-forming, β-sheet Peptide (CPβ-Peptide) Family (TC 1.D.17)
============================================================

Rausch, J.M., J.R. Marks, and W.C. Wimley. (2005). Rational combinatorial design of pore-forming beta-sheet peptides. Proc. Natl. Acad. Sci. U.S.A. 102(30):10511-10515.
Rausch, J.M., J.R. Marks, R. Rathinakumar, and W.C. Wimley. (2007). Beta-sheet pore-forming peptides selected from a rational combinatorial library: mechanism of pore formation in lipid vesicles and activity in biological membranes. Biochemistry. 46(43):12124-12139.